LCN2: innate immunity interactions
Curated in InnateDB. Organism: Homo sapiens.

CEBPB interacts with LCN2 (physical association; LCN2 dna). electrophoretic mobility supershift assay, epithelial cell of lung, lung adenocarcinoma cell line, PMID 20220144
LRP2 interacts with LCN2 (physical association). surface plasmon resonance, PMID 15670845
MMP9 interacts with LCN2 (physical association). comigration in non denaturing gel electrophoresis, PMID 18077379; coimmunoprecipitation, abdominal aorta, PMID 17721627; coimmunoprecipitation, synovia, PMID 17907186
NFKB1 physically interacts with LCN2 (physical interaction; LCN2 dna). chromatin immunoprecipitation assays, epithelial cell of lung, lung adenocarcinoma cell line, PMID 17447895
NFKBIZ physically interacts with LCN2 (physical interaction; LCN2 dna). chromatin immunoprecipitation assays, epithelial cell of lung, lung adenocarcinoma cell line, PMID 17447895
RELA physically interacts with LCN2 (physical interaction; LCN2 dna). chromatin immunoprecipitation assays, epithelial cell of lung, lung adenocarcinoma cell line, PMID 17447895
SLC22A17 interacts with LCN2 (physical association). anti tag coimmunoprecipitation, fibroblast, kidney, PMID 17253959